trans-3-oxohex-4-enoyl-coa (cpd16647) in ModelSEED biochemistry

formula C6H5O6, charge -3, mass 173.0

Formed in:
- NAD + trans-3-hydroxyhex-4-enoyl-coa <=> NADH + trans-3-oxohex-4-enoyl-coa (rxn12290)
Consumed in:
- CoA + trans-3-oxohex-4-enoyl-coa <=> Acetyl-CoA + Crotonyl-CoA (rxn12291)